Caption: Spermidine and Norspermidine Biosynthetic Pathways(A) Spermidine biosynthetic pathway of B. subtilis NCIB3610.(B) Norspermidine biosynthetic pathway of V. cholerae.
Paper: Norspermidine Is Not a Self-Produced Trigger for Biofilm Disassembly. Laura Hobley, et al. Cell. 2014 Feb 13;156(4):844-854. PMC3969229, F1
Pathway figure: Spermidine and Norspermidine Biosynthetic Pathways(A) Spermidine biosynthetic pathway of B
